RHEA:52676: [amino group carrier protein]-ornithine hydrolase

Enzyme classification: EC 3.5.1.132, [amino group carrier protein]-ornithine hydrolase
Equation: [amino-group carrier protein]-C-terminal-gamma-(L-ornithyl)-L-glutamate + H2O = [amino-group carrier protein]-C-terminal-L-glutamate + L-ornithine
Left side:
- [amino-group carrier protein]-C-terminal-gamma-(L-ornithyl)-L-glutamate: GENERIC:13328; reactive part C-terminal-gamma-(L-ornithyl)-L-glutamyl residue (CHEBI:136763)
- H2O [water]: CHEBI:15377; formula H2O, charge 0; SMILES O
Right side:
- [amino-group carrier protein]-C-terminal-L-glutamate: GENERIC:9693; reactive part C-terminal-L-glutamyl residue (CHEBI:78525)
- L-ornithine [L-ornithinium(1+)]: CHEBI:46911; formula C5H13N2O2, charge 1; SMILES [NH3+]CCC[C@H]([NH3+])C(=O)[O-]
Reaction SMILES (left to right): *N[C@@H](CCC(=O)N[C@@H](CCC[NH3+])C(=O)[O-])C(=O)[O-].[H]O[H]>>*N[C@@H](CCC(=O)[O-])C(=O)[O-].[NH3+]CCC[C@H]([NH3+])C(=O)[O-]
Status: approved, chemically balanced.
Cross-references: MetaCyc RXN-15004; KEGG R10933

Enzymes curated in Swiss-Prot (15 proteins, 15 organisms):
- Aeropyrum pernix (strain ATCC 700893 / DSM 11879 / JCM 9820 / NBRC 100138 / K1): lysK, Putative [LysW]-lysine/[LysW]-ornithine hydrolase (Q9YBY3; by sequence model)
- Pyrobaculum aerophilum (strain ATCC 51768 / DSM 7523 / JCM 9630 / CIP 104966 / NBRC 100827 / IM2): lysK, Putative [LysW]-lysine/[LysW]-ornithine hydrolase (Q8ZUG2; by sequence model)
- Pyrococcus abyssi (strain GE5 / Orsay): lysK, Putative [LysW]-lysine/[LysW]-ornithine hydrolase (Q9V1I3; by sequence model)
- Pyrococcus furiosus (strain ATCC 43587 / DSM 3638 / JCM 8422 / Vc1): lysK, Putative [LysW]-lysine/[LysW]-ornithine hydrolase (Q8U0B3; by sequence model)
- Pyrococcus horikoshii (strain ATCC 700860 / DSM 12428 / JCM 9974 / NBRC 100139 / OT-3): lysK, Putative [LysW]-lysine/[LysW]-ornithine hydrolase (O59402; by sequence model)
- Saccharolobus islandicus (strain L.S.2.15 / Lassen #1) (Sulfolobus islandicus): lysK, [LysW]-lysine/[LysW]-ornithine hydrolase (C3MJ44; by sequence model)
- Saccharolobus islandicus (strain M.14.25 / Kamchatka #1) (Sulfolobus islandicus): lysK, [LysW]-lysine/[LysW]-ornithine hydrolase (C3MYT6; by sequence model)
- Saccharolobus islandicus (strain M.16.27) (Sulfolobus islandicus): lysK, [LysW]-lysine/[LysW]-ornithine hydrolase (C3MZU1; by sequence model)
- Saccharolobus islandicus (strain M.16.4 / Kamchatka #3) (Sulfolobus islandicus): lysK, [LysW]-lysine/[LysW]-ornithine hydrolase (C4KJ24; by sequence model)
- Saccharolobus islandicus (strain Y.G.57.14 / Yellowstone #1) (Sulfolobus islandicus): lysK, [LysW]-lysine/[LysW]-ornithine hydrolase (C3N866; by sequence model)
- Saccharolobus islandicus (strain Y.N.15.51 / Yellowstone #2) (Sulfolobus islandicus): lysK, [LysW]-lysine/[LysW]-ornithine hydrolase (C3NF46; by sequence model)
- Saccharolobus solfataricus (strain ATCC 35092 / DSM 1617 / JCM 11322 / P2) (Sulfolobus solfataricus): lysK, [LysW]-lysine/[LysW]-ornithine hydrolase (Q980W5; by sequence model)
- Sulfolobus acidocaldarius (strain ATCC 33909 / DSM 639 / JCM 8929 / NBRC 15157 / NCIMB 11770): lysK, [LysW]-lysine/[LysW]-ornithine hydrolase (Q4JAP7; curator inference; PMID:23434852)
- Sulfurisphaera tokodaii (strain DSM 16993 / JCM 10545 / NBRC 100140 / 7) (Sulfolobus tokodaii): lysK, [LysW]-lysine/[LysW]-ornithine hydrolase (Q976K1; by sequence model)
- Thermococcus kodakarensis (strain ATCC BAA-918 / JCM 12380 / KOD1) (Pyrococcus kodakaraensis (strain KOD1)): lysK, Putative [LysW]-lysine/[LysW]-ornithine hydrolase (Q5JFW4; by sequence model)

Literature: PMID:23434852, PMID:19620981
